Text mining of the figure suggests these Homo sapiens genes: CAMKK2, MTOR, ULK1, ATG12, ATG5, ATG16L1, SNAP29

Caption: An overview of the autophagy pathway. Autophagy can be broken down into five steps: induction, nucleation, maturation, fusion, and degradation. The first committed step of autophagy is activation of Ulk1, which results in the formation of a complex with Atg13, Fip200, and Atg101. In turn, the ULK1 complex can activate the PI3 kinase complex (VPS34, VPS15, Beclin1, ATG14). The VPS34 complex generates phosphatidylinositol (3,4,5)-trisphosphate (PIP3) on the cytosolic face of the ER membrane to form the omegasome, which recruits effector proteins WIPI2/DFCP1. In turn, WIPI1/DFCP1 recruits a ubiquitin-like conjugation system, ATG12-AT5-ATG16L1, that cleaves LC3-1 and subsequently conjugates it with phosphatidylethanoloamine to form LC3-II. The latter is critical for the elongation and closure of the phagophore. Several cargo proteins, including p62/sequestosome, recruit cargo to the growing phagophore. Ultimately, the autophagosome fuses with the lysosome, resulting in the degradation of contents. Many proteins within this pathway are O-GlcNAc–modified (156), including central players indicated with a blue square (): AMPK (249), ULK1, Beclin1, and p62/sequestosome (56). Steps promoted and inhibited by O-GlcNAcylation are identified. AMPK, 5′-AMP-activated protein kinase; ATG, autophagy; CaMK II, calcium/calmodulin-dependent protein kinase kinase 2; DFCP1, double FYVE-containing protein 1; GRASP55, Golgi reassembly-stacking protein of 55 kDa; LC3, microtubule-associated proteins 1A/1B light chain 3B; LKB1, liver kinase B1; mTOR, mammalian target of rapamycin; PIP3, phosphatidylinositol-3,4,5-triphosphate; SNAP29, synaptosomal-associated protein 29; ULK1, Unc-51–like kinase 1; WIPI1, WD repeat domain phosphoinositide-interacting protein 1
Paper: The multifaceted role of intracellular glycosylation in cytoprotection and heart disease. Priya Umapathi, et al. J Biol Chem. 2024 Jun;300(6). PMC11126959, F3
Pathway figure: Autophagy pathway
